Curated chemical-gene interactions, Comparative Toxicogenomics Database
Organism: Xenopus laevis

Effects on cell and tissue processes:
- the compound inhibits the reaction [[CTNNB1 mRNA affects embryo development] which affects dorsal/ventral axis specification], in Embryo, Nonmammalian (PMID 14749129)

Compound: PKF118-310 (MeSH C548732)
